GLRX: pathway-derived functional interactions
Reactome functional interaction network. Organism: Homo sapiens.

GLRX is acted on by [catalysis] RRM1, RRM2, RRM2B.